Graphic pathway diagram depicting altered components (enhanced) of folate metabolism in Oat3 knockout kidney generated by Recon 1 analysis
Multispecific Drug Transporter Slc22a8 (Oat3) Regulates Multiple Metabolic and Signaling Pathways. Wei Wu, et al. Drug Metab Dispos. 2013 Oct;41(10):1825-1834. PMC3781372, F2

Graphic pathway diagram depicting altered components (enhanced) of folate metabolism in Oat3 knockout kidney generated by Recon 1 analysis. The enhanced pathways of DHFR, MTHFC, and MTHFD were also listed in . This diagram is a portion of the global overview of predicted global changes in pathways by Recon 1 analysis, which can be found in Supplemental Fig. 1.
